Organism: Homo sapiens
EC: 3.6.5.-
Location: Nucleus
General function: Involved in GTPase activity
Specific function: This protein promotes the GTP-dependent binding of aminoacyl-tRNA to the A-site of ribosomes during protein biosynthesis
Domains: GTP_EFTU (PF00009), GTP_EFTU_D2 (PF03144), GTP_EFTU_D3 (PF03143)

Associated metabolites
Guanosine triphosphate; Guanosine diphosphate; Phosphate; Water

Gene Ontology
Component: cytoplasm; cell part; intracellular part
Function: translation elongation factor activity; translation factor activity, nucleic acid binding; gtpase activity; gtp binding; guanyl ribonucleotide binding; guanyl nucleotide binding; hydrolase activity, acting on acid anhydrides; nucleotide binding; catalytic activity; hydrolase activity; nucleic acid binding; nucleoside-triphosphatase activity; hydrolase activity, acting on acid anhydrides, in phosphorus-containing anhydrides; pyrophosphatase activity; purine nucleotide binding; rna binding; binding
Process: translational elongation; biosynthetic process; metabolic process; macromolecule biosynthetic process; cellular macromolecule biosynthetic process

References
PMID 15489334, PMID 15592455, PMID 19608861, PMID 19690332, PMID 11780052, PMID 18083107, PMID 19534553, PMID 19054851, PMID 8354261, PMID 10950927, PMID 7945283, PMID 18697946

Protein: Elongation factor 1-alpha 2 (gene EEF1A2, UniProt Q05639, HMDBP01879, locus 20q13.3); also called EF-1-alpha-2, Eukaryotic elongation factor 1 A-2, Statin-S1, eEF1A-2